Relations of Homo sapiens H3P36 in Comparative Toxicogenomics Database, through Pathway Commons

H3P36 is affected by bisphenol A [PMID 33670352].